A compound

[Properties]
Formula: MgO2
Exact mass: 55.9749
Mol weight: 56.30

[Classification]
Anatomical Therapeutic Chemical (ATC) classification > A ALIMENTARY TRACT AND METABOLISM > A02 DRUGS FOR ACID RELATED DISORDERS > A02A ANTACIDS > A02AA Magnesium compounds > A02AA03 this compound
Anatomical Therapeutic Chemical (ATC) classification > A ALIMENTARY TRACT AND METABOLISM > A06 DRUGS FOR CONSTIPATION > A06A DRUGS FOR CONSTIPATION > A06AD Osmotically acting laxatives > A06AD03 this compound

The compound described above: Magnesium peroxide
KEGG compound C17732

[Comment]
ATC code: A02AA03 A06AD03

[Cross-references]
CAS: 14452-57-4
PubChem: 96024062
ChEBI: 81304
J-GLOBAL: J152.049K
